ZNF555: pathway-derived functional interactions
Reactome functional interaction network. Organism: Homo sapiens.

- ZNF555 is acted on by [expression control] FOS, NFYA, NFYB, PBX3, SP1, ZNF274.